Organism: Homo sapiens
Category: Drug Action

## Compounds and other labels in the diagram
Piperazine

Pathway: Piperazine Drug Metabolism Action Pathway (PW144708)